Pathway: D-glycero-D-manno-heptose 7-phosphate biosynthesis
Organism: Aromatoleum aromaticum (strain DSM 19018 / LMG 30748 / EbN1) (Azoarcus sp. (strain EbN1))

Class: Carbohydrate biosynthesis

Sub-pathway: D-glycero-alpha-D-manno-heptose 7-phosphate and D-glycero-beta-D-manno-heptose 7-phosphate from sedoheptulose 7-phosphate
Step 1 of 1: Phosphoheptose isomerase, gene gmhA (AZOSEA08030), UniProt Q5P6Y3, EC 5.3.1.28
  2 D-sedoheptulose 7-phosphate = D-glycero-alpha-D-manno-heptose 7-phosphate + D-glycero-beta-D-manno-heptose 7-phosphate [RHEA:27489]
  Cofactors: Zn(2+)
  Location: Cytoplasm
  Evidence for the pathway: by sequence model
